solute carrier family 1 (high affinity glutamate/aspartate transporter), member 6
KEGG ortholog K05617
Symbol: SLC1A6, EAAT4

## Pathways
* Neuroactive ligand signaling (map04082)
* Synaptic vesicle cycle (map04721)
* Glutamatergic synapse (map04724)
* Spinocerebellar ataxia (map05017)

## Functional classification
* KEGG Orthology (KO) > Brite Hierarchies > Protein families: signaling and cellular processes > Transporters
* Transporters > Solute carrier family (SLC) > SLC1: High-affinity glutamate and neutral amino acid transporter

## Genes in model organisms
* Homo sapiens (human): SLC1A6
* Mus musculus (house mouse): Slc1a6
* Rattus norvegicus (rat): Slc1a6
* Danio rerio (zebrafish): slc1a6

## Cross-references
* GO: 0005314 0015183
* TC: 2.A.23.2.8

## References
* Amara SG and Fontana AC. Excitatory amino acid transporters: keeping up with glutamate. Neurochem Int 41:313-8 (2002) doi:10.1016/S0197-0186(02)00018-9
* Fairman WA et al. An excitatory amino-acid transporter with properties of a ligand-gated chloride channel. Nature 375:599-603 (1995) PMID:7791878
